Schematic overview
IFNB/interferon-β regulates autophagy via a MIR1-TBC1D15-RAB7 pathway. Patrick Ejlerskov, et al. Autophagy. 2020;16(4):767-769. PMC7138209, F1

Schematic overview. (A) IFNB binds to IFNAR1/IFN-α/β-receptor and activates downstream signaling (1) including transcription of MIR1 (2), which binds to the 3ʹ UTR of TBC1D15 and thereby repress its translation (3). TBC1D15 is a GTPase activating protein (GAP), which shuts down the activity of RAB7 by promoting GDP-binding. Thus, with low levels of TBC1D15, the abundance of active GTP-bound RAB7 will be favored due to guanine nucleotide exchange factor (GEF) activity (4). Protein aggregates are targeted by autophagy cargo receptors and subsequently couple to LC3-II in the phagophore membrane (5), which eventually forms a vesicular autophagosome (6). The autophagosomes fuse with lysosomes for clearance of the protein aggregates in a process promoted by active RAB7 (7). (B) If TBC1D15 translation is increased, e.g., by low MIR1 (8) this shuts down RAB7 activity (9), and under stress conditions neurotoxic protein aggregates will form due to reduced autophagy (10).
